Perspectives on the Catalytic Processes for the Deep Valorization of Carbohydrates into Fuels and Chemicals
Perspectives on the Catalytic Processes for the Deep Valorization of Carbohydrates into Fuels and Chemicals. Aigul T. Zamanbekova, et al. Molecules. 2025 Sep;30(17). PMC12430251, F2

Pathways of furfural production: direct (brown) and indirect (blue)
